Compound: 3beta-Methoxyandrost-5-en-16beta-ol
KEGG compound C15367

Properties
  Formula: C20H32O2
  Exact mass: 304.2402
  Mol weight: 304.47

Cross-references
  PubChem: 17396364
  ChEBI: 79869
  NIKKAJI: J2.794.171K
